Reactions and enzymes of one metabolic pathway
- L-cysteine S-thiosulfotransferase (EC 2.8.5.2): [SoxY protein]-L-cysteine + thiosulfate + oxidized c-type cytochrome = [SoxY protein]-S-sulfosulfanyl-L-cysteine + reduced c-type cytochrome + H+
   note: natural substrates, generic, protein
   ids: MetaCyc RXN-11951
- S-sulfosulfanyl-L-cysteine sulfohydrolase (EC 3.1.6.20): [SoxY protein]-S-sulfosulfanyl-L-cysteine + H2O <=> [SoxY protein]-S-sulfanyl-L-cysteine + Sulfate
   note: natural substrates, protein
   ids: MetaCyc RXN-11952; BRENDA BR52421
- no enzyme assigned: [SoxY protein]-S-sulfanyl-L-cysteine + intracellular S0 = [SoxY protein]-L-cysteine + intracellular S0
   note: natural substrates, protein
   ids: MetaCyc RXN-11955
Gene names in square brackets are Swiss-Prot proteins with that EC number.

Pathway: thiosulfate oxidation IV (multienzyme complex) (MetaCyc pathway; reactions matched in BKMS-react)